# VCP-remodelling complex
Organism: Homo sapiens
Complex Portal accession: CPX-15604
Also called: p97-ASPL-METTL21D complex; CDC48-UBXN9-VCPKMT complex; HEL-S-70-C14orf138-RCC17 complex; TUG-HEL-220-METTL21D complex
Assembly: Heterotrimer

Lysine-specific methyltransferase that catalyzes the trimethylation of Lys315 of VCP. ASPSCR1 enables the disassembly of VCP allowing the methyltransferase VCPKMT to bind and trimethylate VCP at the lysine side chain, which is deeply buried inside functional VCP hexamers. VCP is an ATPase involved in a number of cellular functions, including endoplasmic reticulum associated degradation (ERAD), membrane fusion, protein degradation and transcription factor regulation. Maintains cellular homeostasis under both physiological and stress conditions. Its activity is essential for clearing misfolded or damaged proteins, resolving stalled replication forks, terminating transcription complexes, and regulating the turnover of membrane-bound and nuclear signalling factors.

Properties: The homohexameric AAA+ ATPase VCP's Lys315, located near the Walker B motif in the D1 domain, is trimethylated by the methyltransferase VCPKMT where SAM serves as the methyl donor. Since Lys315 is buried at an inter-subunit interface, VCPKMT disassembles a single hexamer ring consisting of the VCP's D1 domain and methylates the Lys315 residue. The interaction between VCPKMT and VCP is stabilized by a salt bridge between Asp44 of VCPKMT and Arg362 of VCP, as well as contacts with Arg359 and Phe360 of VCP, which are part of the second region of homology (SRH) and normally involved in inter-subunit contacts within the hexamer. The adaptor ASPSCR1, containing an extended UBX domain and SHP box, promotes disassembly of the VCP hexamer into a heterotetramer (2 VCP + 2 ASPSCR1), exposing the SRH motif and Lys-315 for modification. Though ASPSCR1 does not directly bind VCPKMT, it enables access by unmasking interaction surfaces. After methylation, VCP may reassemble into a hexamer with altered activity. This structural rearrangement is thought to regulate VCP’s function in protein quality control, membrane dynamics, and signal transduction.

Gene Ontology: protein-lysine N-methyltransferase activity (GO:0016279); peptidyl-lysine trimethylation (GO:0018023); ERAD pathway (GO:0036503); intracellular protein-containing complex (GO:0140535)

Components:
S-adenosyl-L-methionine zwitterion (CHEBI:59789), 1 copy
VCP (Transitional endoplasmic reticulum ATPase, UniProt P55072), 1 copy
ASPSCR1 (Tether containing UBX domain for GLUT4, UniProt Q9BZE9), 1 copy
VCPKMT (Protein N-lysine methyltransferase METTL21D, UniProt Q9H867), 1 copy

PDB structures: 8HL7, 7OAT
hu.MAP: huMAP3_03718.1
Evidence: physical interaction evidence used in manual assertion (ECO:0000353); intact:EBI-55018867
References: PMID 37456834, PMID 26544960, PMID 22948820, PMID 36656859